Organism: Brucella suis (strain ATCC 23445 / NCTC 10510)

Sub-pathway: L-tryptophan from chorismate
Step 2 of 5: Anthranilate phosphoribosyltransferase, gene trpD (BSUIS_A1188), UniProt B0CGT8, EC 2.4.2.18
  N-(5-phospho-beta-D-ribosyl)anthranilate + diphosphate = 5-phospho-alpha-D-ribose 1-diphosphate + anthranilate [RHEA:11768]
  Cofactors: Mg(2+)
  Evidence for the pathway: by sequence model
Step 3 of 5: N-(5'-phosphoribosyl)anthranilate isomerase, gene trpF (BSUIS_A1951), UniProt B0CJK9, EC 5.3.1.24
  N-(5-phospho-beta-D-ribosyl)anthranilate = 1-(2-carboxyphenylamino)-1-deoxy-D-ribulose 5-phosphate [RHEA:21540]
  Evidence for the pathway: by sequence model
Step 4 of 5: Indole-3-glycerol phosphate synthase, gene trpC (BSUIS_A1189), UniProt B0CGT9, EC 4.1.1.48
  1-(2-carboxyphenylamino)-1-deoxy-D-ribulose 5-phosphate + H(+) = (1S,2R)-1-C-(indol-3-yl)glycerol 3-phosphate + CO2 + H2O [RHEA:23476]
  Evidence for the pathway: by sequence model
Step 5 of 5: Tryptophan synthase alpha chain, gene trpA (BSUIS_A1948), UniProt B0CJK6, EC 4.2.1.20
  (1S,2R)-1-C-(indol-3-yl)glycerol 3-phosphate + L-serine = D-glyceraldehyde 3-phosphate + L-tryptophan + H2O [RHEA:10532]
  Evidence for the pathway: by sequence model
Step 5 of 5: Tryptophan synthase beta chain, gene trpB (BSUIS_A1950), UniProt B0CJK8, EC 4.2.1.20
  (1S,2R)-1-C-(indol-3-yl)glycerol 3-phosphate + L-serine = D-glyceraldehyde 3-phosphate + L-tryptophan + H2O [RHEA:10532]
  Cofactors: pyridoxal 5'-phosphate
  Function: The beta subunit is responsible for the synthesis of L-tryptophan from indole and L-serine.
  Evidence for the pathway: by sequence model

Pathway: L-tryptophan biosynthesis (amino-acid biosynthesis) in Brucella suis (strain ATCC 23445 / NCTC 10510).
